Dezaguanine (USAN/INN)
KEGG drug D03754

[Properties]
- Formula: C6H6N4O
- Exact mass: 150.0542
- Mol weight: 150.14

[Efficacy]
- Antineoplastic, Antimetabolite

[Comment]
- purine nucleoside analog
- Chemical structure group: DG02879

[Cross-references]
- CAS: 41729-52-6
- PubChem: 17397843
- LigandBox: D03754
- NIKKAJI: J23.291B
